Pathway: AMP biosynthesis via de novo pathway
Organism: Escherichia coli O8 (strain IAI1)

Class: Purine metabolism

Sub-pathway: AMP from IMP
Step 1 of 2: Adenylosuccinate synthetase, gene purA (ECIAI1_4410), UniProt B7M8T7, EC 6.3.4.4
  IMP + L-aspartate + GTP = N(6)-(1,2-dicarboxyethyl)-AMP + GDP + phosphate + 2 H(+) [RHEA:15753]
  Cofactors: Mg(2+)
  Location: Cytoplasm
  Function: Plays an important role in the de novo pathway of purine nucleotide biosynthesis. Catalyzes the first committed step in the biosynthesis of AMP from IMP.
  Evidence for the pathway: by sequence model
